A KEGG ortholog group

Reactions catalysed:
Ni(II)-pyridinium-3,5-bisthiocarboxylate mononucleotide <=> Pyridinium-3,5-bisthiocarboxylate mononucleotide + Nickel(2+) (R11921)

Functional classification:
KEGG Orthology (KO) > Not Included in Pathway or Brite > Unclassified: metabolism > Enzymes with EC numbers
Enzymes > 4. Lyases > 4.99  Other lyases > 4.99.1  Sole sub-subclass for lyases that do not belong in the other subclasses > 4.99.1.12  this ortholog

The ortholog described above: pyridinium-3,5-bisthiocarboxylic acid mononucleotide nickel chelatase
KEGG ortholog K09121
Symbol: larC
EC: 4.99.1.12

Genes in model organisms:
Synechocystis sp. PCC 6803: slr1411

Cross-references:
COG: COG1641

References:
Desguin B et al. Nickel-pincer cofactor biosynthesis involves LarB-catalyzed pyridinium carboxylation and LarE-dependent sacrificial sulfur insertion. Proc Natl Acad Sci U S A 113:5598-603 (2016) doi:10.1073/pnas.1600486113
